A compound

## Properties
- Formula: C5H8N2S
- Exact mass: 128.0408
- Mol weight: 128.1954

This compound is Thiazolylethylamine.
KEGG compound C17927
Also called: 2-(2-Aminoethyl)thiazole

## Cross-references
- CAS: 18453-07-1
- PubChem: 96024148
- ChEBI: 81388
- NIKKAJI: J393.667H
